# PRL (prolactin)

Organism: Homo sapiens
Source: CollecTRI2
Regulator class: other regulator or complex
Content: signed links from curated resources and from text mining of abstracts (ExTRI2); counts in brackets are statements of an increase or a decrease

Activated targets (4):
- KRT15 (keratin 15): SIGNOR (2 up, 0 down); PMID 20103718
- KRT14 (keratin 14): SIGNOR (2 up, 0 down); PMID 20103718
- KRT19 (keratin 19): SIGNOR (2 up, 0 down); PMID 20103718
- KRT5 (keratin 5): SIGNOR (2 up, 0 down); PMID 20103718
